One subsystem of Plata2010_P_falciparum_iTH366 (BioModels MODEL1007060000), a genome-scale metabolic model of Plasmodium falciparum: 22 reactions.

1. Cardiolipin hydrolase (periplasm, n-C12:0)
   cardiolipin tetradodecanoyl n C120 + H2O_H2O => H_H + 1 2 didodecanoyl sn glycerol 3 phosphate + Phosphatidylglycerol didodecanoyl n C120  (cytosol)

2. Cardiolipin hydrolase (periplasm, n-C14:0)
   cardiolipin tetratetradecanoyl n C140 + H2O_H2O => H_H + 1 2 ditetradecanoyl sn glycerol 3 phosphate + Phosphatidylglycerol ditetradecanoyl n C140  (cytosol)

3. Cardiolipin hydrolase (periplasm, n-C14:1)
   cardiolipin tetratetradec 7 enoyl n C141 + H2O_H2O => H_H + 1 2 ditetradec 7 enoyl sn glycerol 3 phosphate + Phosphatidylglycerol ditetradec 7 enoyl n C141  (cytosol)

4. Cardiolipin hydrolase (periplasm, n-C16:0)
   cardiolipin tetrahexadecanoyl n C160 + H2O_H2O => H_H + 1 2 dihexadecanoyl sn glycerol 3 phosphate + Phosphatidylglycerol dihexadecanoyl n C160  (cytosol)

5. Cardiolipin hydrolase (periplasm, n-C16:1)
   cardiolipin tetrahexadec 9 enoyl n C161 + H2O_H2O => H_H + 1 2 dihexadec 9 enoyl sn glycerol 3 phosphate + Phosphatidylglycerol dihexadec 9 enoyl n C161  (cytosol)

6. Cardiolipin hydrolase (periplasm, n-C18:0)
   cardiolipin tetraoctadecanoyl n C180 + H2O_H2O => H_H + 1 2 dioctadecanoyl sn glycerol 3 phosphate + Phosphatidylglycerol dioctadecanoyl n C180  (cytosol)

7. Cardiolipin hydrolase (periplasm, n-C18:1)
   cardiolipin tetraoctadec 11 enoyl n C181 + H2O_H2O => H_H + 1 2 dioctadec 11 enoyl sn glycerol 3 phosphate + Phosphatidylglycerol dioctadec 11 enoyl n C181  (cytosol)

8. triacylglycerol_lipase, EC 3.1.1.3
   H2O_H2O + triacylglycerol => Lipid + diacylglycerol + H_H  (cytosol)

9. phosphatidylglycerophosphatase, EC 3.1.3.27
   H2O_H2O + Phosphatidylglycerophosphate didodecanoyl n C120 => Phosphatidylglycerol didodecanoyl n C120 + Phosphate_HO4P  (cytosol)

10. phosphatidylglycerophosphatase, EC 3.1.3.27
   H2O_H2O + Phosphatidylglycerophosphate didodecanoyl n C120 => Phosphatidylglycerol didodecanoyl n C120 + Phosphate_HO4P  (cytosol)

11. phosphatidylglycerophosphatase, EC 3.1.3.27
   H2O_H2O + Phosphatidylglycerophosphate ditetradecanoyl n C140 => Phosphatidylglycerol ditetradecanoyl n C140 + Phosphate_HO4P  (cytosol)

12. phosphatidylglycerophosphatase, EC 3.1.3.27
   H2O_H2O + Phosphatidylglycerophosphate ditetradecanoyl n C140 => Phosphatidylglycerol ditetradecanoyl n C140 + Phosphate_HO4P  (cytosol)

13. phosphatidylglycerophosphatase, EC 3.1.3.27
   H2O_H2O + Phosphatidylglycerophosphate ditetradec 7 enoyl n C141 => Phosphatidylglycerol ditetradec 7 enoyl n C141 + Phosphate_HO4P  (cytosol)

14. phosphatidylglycerophosphatase, EC 3.1.3.27
   H2O_H2O + Phosphatidylglycerophosphate ditetradec 7 enoyl n C141 => Phosphatidylglycerol ditetradec 7 enoyl n C141 + Phosphate_HO4P  (cytosol)

15. phosphatidylglycerophosphatase, EC 3.1.3.27
   H2O_H2O + Phosphatidylglycerophosphate dihexadecanoyl n C160 => Phosphatidylglycerol dihexadecanoyl n C160 + Phosphate_HO4P  (cytosol)

16. phosphatidylglycerophosphatase, EC 3.1.3.27
   H2O_H2O + Phosphatidylglycerophosphate dihexadecanoyl n C160 => Phosphatidylglycerol dihexadecanoyl n C160 + Phosphate_HO4P  (cytosol)

17. phosphatidylglycerophosphatase, EC 3.1.3.27
   H2O_H2O + Phosphatidylglycerophosphate dihexadec 9 enoyl n C161 => Phosphatidylglycerol dihexadec 9 enoyl n C161 + Phosphate_HO4P  (cytosol)

18. phosphatidylglycerophosphatase, EC 3.1.3.27
   H2O_H2O + Phosphatidylglycerophosphate dihexadec 9 enoyl n C161 => Phosphatidylglycerol dihexadec 9 enoyl n C161 + Phosphate_HO4P  (cytosol)

19. phosphatidylglycerophosphatase, EC 3.1.3.27
   H2O_H2O + Phosphatidylglycerophosphate dioctadecanoyl n C180 => Phosphatidylglycerol dioctadecanoyl n C180 + Phosphate_HO4P  (cytosol)

20. phosphatidylglycerophosphatase, EC 3.1.3.27
   H2O_H2O + Phosphatidylglycerophosphate dioctadecanoyl n C180 => Phosphatidylglycerol dioctadecanoyl n C180 + Phosphate_HO4P  (cytosol)

21. phosphatidylglycerophosphatase, EC 3.1.3.27
   H2O_H2O + Phosphatidylglycerophosphate dioctadec 11 enoyl n C181 => Phosphatidylglycerol dioctadec 11 enoyl n C181 + Phosphate_HO4P  (cytosol)

22. phosphatidylglycerophosphatase, EC 3.1.3.27
   H2O_H2O + Phosphatidylglycerophosphate dioctadec 11 enoyl n C181 => Phosphatidylglycerol dioctadec 11 enoyl n C181 + Phosphate_HO4P  (cytosol)

Subsystem: Lipids PhosphatidylethanolaminePhosphatidylserineMetabolism